# (2,5-Anhydro-Man)1 (Gal)2 (GlcNAc)1 (LFuc)1 (S)3
KEGG glycan G06192

Properties
* Mass: 1076
* Composition: (2,5-Anhydro-Man)1 (Gal)2 (GlcNAc)1 (LFuc)1 (S)3

Cross-references
* CCSD
* :
* 28449
